carboxyacetyl-[acyl-carrier protein] (Homo sapiens): relations recorded in Recon X
Pathway Commons derived these pairs by rule from the database's reactions. Any PMIDs belong to those reactions, and may not test the pair.

carboxyacetyl-[acyl-carrier protein] is produced from 3-Oxodecanoyl-[acp] [PMID 4452359, 6137188, 7567999, 7834997, 8962082, 11750882]; 3-Oxododecanoyl-[acp] [PMID 4452359, 6137188, 7567999, 7834997, 8962082, 11750882]; 3-Oxohexanoyl-[acp] [PMID 4452359, 6137188, 7567999, 7834997, 8962082, 11750882]; 3-Oxooctanoyl-[acp] [PMID 4452359, 6137188, 7567999, 7834997, 8962082, 11750882]; 3-Oxostearoyl-[acp] [PMID 4452359, 6137188, 7567999, 7834997, 8962082, 11750882]; 3-Oxotetradecanoyl-[acp] [PMID 4452359, 6137188, 7567999, 7834997, 8962082, 11750882]; 3-oxopalmitoyl-[acyl-carrier protein] [PMID 4452359, 6137188, 7567999, 7834997, 8962082, 11750882]; acetoacetyl-[acp] [PMID 4452359, 6137188, 7567999, 7834997, 8962082, 11750882]; holo-[acyl-carrier protein] [PMID 4452359, 6137188, 7567999, 7834997, 8962082, 11750882 and 3 more]; malonyl-CoA(5-) [PMID 11756679, 12882974, 15507492].
carboxyacetyl-[acyl-carrier protein] is used to produce 3-Oxodecanoyl-[acp] [PMID 4452359, 6137188, 7567999, 7834997, 8962082, 11750882]; 3-Oxododecanoyl-[acp] [PMID 4452359, 6137188, 7567999, 7834997, 8962082, 11750882]; 3-Oxohexanoyl-[acp] [PMID 4452359, 6137188, 7567999, 7834997, 8962082, 11750882]; 3-Oxooctanoyl-[acp] [PMID 4452359, 6137188, 7567999, 7834997, 8962082, 11750882]; 3-Oxostearoyl-[acp] [PMID 4452359, 6137188, 7567999, 7834997, 8962082, 11750882]; 3-Oxotetradecanoyl-[acp] [PMID 4452359, 6137188, 7567999, 7834997, 8962082, 11750882]; 3-oxopalmitoyl-[acyl-carrier protein] [PMID 4452359, 6137188, 7567999, 7834997, 8962082, 11750882]; acetoacetyl-[acp] [PMID 4452359, 6137188, 7567999, 7834997, 8962082, 11750882]; holo-[acyl-carrier protein] [PMID 4452359, 6137188, 7567999, 7834997, 8962082, 11750882 and 3 more]; malonyl-CoA(5-) [PMID 11756679, 12882974, 15507492].
carboxyacetyl-[acyl-carrier protein] reacts with Butyryl-[acp] [PMID 4452359, 6137188, 7567999, 7834997, 8962082, 11750882]; Dodecanoyl-ACP (n-C12:0ACP) [PMID 4452359, 6137188, 7567999, 7834997, 8962082, 11750882]; Hexanoyl-[acp] [PMID 4452359, 6137188, 7567999, 7834997, 8962082, 11750882]; coenzyme A(4-) [PMID 11756679, 12882974, 15507492]; decanoyl-[acyl-carrier protein] [PMID 4452359, 6137188, 7567999, 7834997, 8962082, 11750882]; myristoyl-[acyl-carrier protein] [PMID 4452359, 6137188, 7567999, 7834997, 8962082, 11750882]; octanoyl-[acyl-carrier protein] [PMID 4452359, 6137188, 7567999, 7834997, 8962082, 11750882]; palmitoyl-[acyl-carrier protein] [PMID 4452359, 6137188, 7567999, 7834997, 8962082, 11750882].